decreased dopamine
Key event 1450, AOP-Wiki

Level of organisation: Molecular
Upstream events: chronic high fat diet; decreased reward; decreased DNA methylation of tyrosine hydroxylase; decreased methylation of dopamine transporter promoter
Downstream events: decreased reward

Part of:
- Epigenetic modification of PPARG leading to adipogenesis (AOP 72, as key event)